Organism: Ureaplasma parvum serovar 3 (strain ATCC 700970)

Sub-pathway: AMP from ADP
Step 1 of 1: Adenylate kinase, gene adk (UU251), UniProt Q9PQP0, EC 2.7.4.3
  AMP + ATP = 2 ADP [RHEA:12973]
  Location: Cytoplasm
  Function: Catalyzes the reversible transfer of the terminal phosphate group between ATP and AMP. Plays an important role in cellular energy homeostasis and in adenine nucleotide metabolism.
  Evidence for the pathway: by sequence model

Sub-pathway: AMP from adenine
Step 1 of 1: Adenine phosphoribosyltransferase, gene apt (UU488), UniProt Q9PQ02, EC 2.4.2.7
  AMP + diphosphate = 5-phospho-alpha-D-ribose 1-diphosphate + adenine [RHEA:16609]
  Location: Cytoplasm
  Evidence for the pathway: by sequence model

Pathway: AMP biosynthesis via salvage pathway (purine metabolism) in Ureaplasma parvum serovar 3 (strain ATCC 700970).
